Organism: Pseudomonas fluorescens (strain SBW25)

Member: Elongation factor P, gene efp (PFLU_1714), UniProt C3K6L0
  Location: Cytoplasm
  Function: Involved in peptide bond synthesis. Stimulates efficient translation and peptide-bond synthesis on native or reconstituted 70S ribosomes in vitro. Probably functions indirectly by altering the affinity of the ribosome for aminoacyl-tRNA, thus increasing their reactivity as acceptors for peptidyl transferase.
  Evidence for the pathway: by sequence model

Pathway: polypeptide chain elongation (protein biosynthesis) in Pseudomonas fluorescens (strain SBW25).
